Schematic diagram showing the PST inhibition of gluconeogenesis in hepatocytes
Chromogranin A and its fragments in cardiovascular, immunometabolic, and cancer regulation. Sushil K. Mahata, et al. Ann N Y Acad Sci. 2019 Nov;1455(1):34-58. PMC6899468, Figure 5

Schematic diagram showing the PST inhibition of gluconeogenesis in hepatocytes. PST initiates a GTP‐binding protein–linked signaling cascade, which results in the activation of diacylglycerol (DAG) and calcium‐dependent conventional PKC (cPKC), thereby attenuating IRS–PI3K–PDK1–AKT signaling pathway. In addition, the stimulation of the cGMP–NOS pathway also dampens this signaling pathway by nitrosylation of IRS. Suppression of this pathway by PST allows FoxO1 and SREBP1c to stimulate the expression of gluconeogenic genes, Pck1 (also known as Pepck) and G6pc (also known as G6Pase), and thus prevents insulin action.

Candidate Homo sapiens genes, from OCR of the figure and alias matching: PLCB3, IRS1, PDK1, C2, GC, PCK1
